Bbip1 (MGI:MGI:1913610)
Organism: Mus musculus
Type: Gene Ontology causal activity model

Annotated activities:
- Bbip1 acts causally upstream of or within eating behavior [mutant phenotype: PMID 24316073]
- Bbip1 acts causally upstream of or within receptor localization to non-motile cilium (occurs in arcuate nucleus; occurs in neuron; primary input Npy2r) [mutant phenotype: PMID 24316073]
- Bbip1 acts causally upstream of or within receptor localization to non-motile cilium (occurs in neuron; primary input Sstr3) [mutant phenotype: PMID 24316073]
- Bbip1 has no recorded molecular function [no data found: GO_REF:0000015]